Organism: Homo sapiens
Source: Almen2009, classes

Members (8):
1. TMED1, TMED10, TMED2, TMED4, TMED5, TMED6, TMED7, TMED9

Category: Other;TMED